G alpha (q) signalling events

Organism: Homo sapiens
Source: Reactome R-HSA-416476

The classic signalling route for G alpha (q) is activation of phospholipase C beta thereby triggering phosphoinositide hydrolysis, calcium mobilization and protein kinase C activation. This provides a path to calcium-regulated kinases and phosphatases, GEFs, MAP kinase cassettes and other proteins that mediate cellular responses ranging from granule secretion, integrin activation, and aggregation in platelets. Gq participates in many other signalling events including direct interaction with RhoGEFs that stimulate RhoA activity and inhibition of PI3K. Both in vitro and in vivo, the G-protein Gq seems to be the predominant mediator of the activation of platelets. Moreover, G alpha (q) can stimulate the activation of Burton tyrosine kinase (Ma Y C et al. 1998). Regulator of G-protein Signalling (RGS) proteins can regulate the activity of G alpha (z) (Soundararajan M et al. 2008).
References, PMID: 16102047, 19212139, 9770463, 18434541, 9296496

Part of: GPCR downstream signalling
Child pathways:
- Gastrin-CREB signalling pathway via PKC and MAPK
- Effects of PIP2 hydrolysis

Steps, following the curated links (steps without a link are placed after those that make their inputs):

1. Liganded Gq-activating GPCRs bind inactive heterotrimeric Gq
Reaction: Ligand:GPCR complexes that activate Gq/11 [photoreceptor disc membrane] + Heterotrimeric G-protein Gq/11 (inactive) [plasma membrane] → Ligand:GPCR complexes that activate Gq/11:Heterotrimeric G-protein Gq (inactive) [plasma membrane]
Numerous functionally unrelated GPCRs couple with the Gq G-protein subtype.
Where:
  Ligand:GPCR complexes that activate Gq/11 = any of Type 1 angiotensin II receptor:Angiotensin II, Bombesin-like receptor:bombesin-like peptide, Bradykinin receptor:Bradykinin, CHRM1,3,5:AcCho, ADRA1A,B,D:ADR,NAd, HRH1:Hist, HTR2A-C:5HT, GNRHR:GNRH1,2, GNRHR2:GNRH1,2, AVPR1A,B:AVP(20-28), P2RY1:ADP, P2RY2:ATP, P2RY5:LPA, P2RY6:UDP, P2RY9:LPA, P2RY10:LPA, Melanospin:photon, Glucagon:GCGR, CASR:Ca2+, TBXA2R:TXA2, CYSLTR1:LTC4,LTD4,LTE4, CYSLTR2:LTC4,LTD4,LTE4, CCKAR,CCKBR:CCK, GPRC6A receptor:GPRC6A ligands, EDNRA,EDNRB:EDNs, FPR2:FPR2 ligands, GPR17:UDP, Metastin:KISS1R, LPAR1,2,3,5:LPA, LTB4R,LTB4R2:LTB, TACR1:TAC1(58-68), TACR2:TAC1(98-107), TACR3:TAC3, NPFFR1,NPFFR2:NPFF(69-76), NTSR1,NTSR2:NTS(151-163), HCRTR1:HCRT(34-66), HCRTR2:HCRT(70-97), OXTR:OXT(20-28), P2RY11 :ATP, Thrombin:Proteinase-activated receptors, PTGER1:PGE2, PTGFR:PGF2a, PAF receptor:PAF, QRFPR:QRFP, XCR1:XCL1,XCL2, MLNR:MLN(24-47), TRH:TRHR, NPSR1:NPS, PROKR1,PROKR2:PROK1,PROK2, UTSR:UTS2,UTS2B, FFAR1:fatty acid, FFAR2:FFAR2 ligands, FFAR3:FFAR3 ligands, pH sensing receptors:H+, Gastrin:CCKBR, Acyl ghrelin:GHSR, MCHR1,MCHR2:PMCH(147-165), NMUR2:NMS, NMUR1,NMUR2:NMU, Group I Metabotropic glutamate receptors:Glu, GPR143:L-Dopa, GPR120: Fatty Acid, GPR39:Zn2+
  Type 1 angiotensin II receptor:Angiotensin II = complex of AGTR1, AGT(25-32)
  Bombesin-like receptor:bombesin-like peptide = complex of Bombesin-like peptide, Bombesin-like receptor
  Bombesin-like peptide = any of GRP(24-50), NMB(47-56)
  Bombesin-like receptor = any of GRPR, NMBR, BRS3
  Bradykinin receptor:Bradykinin = complex of BDKRB1,BDKRB2, KNG1(381-389)
  BDKRB1,BDKRB2 = any of BDKRB1, BDKRB2
  CHRM1,3,5:AcCho = complex of AcCho, CHRM1,3,5
  AcCho = acetylcholine
  CHRM1,3,5 = any of CHRM1, CHRM5, CHRM3
  ADRA1A,B,D:ADR,NAd = complex of ADR, NAd, ADRA1A,B,D
  ADR, NAd = any of ADR, NAd
  ADR = (R)-adrenaline(1+)
  NAd = (R)-noradrenaline(1+)
  ADRA1A,B,D = any of ADRA1A, ADRA1B, ADRA1D
  HRH1:Hist = complex of Hist, HRH1
  Hist = histaminium
  HTR2A-C:5HT = complex of 5HT, HTR2A-C
  5HT = serotonin(1+)
  HTR2A-C = any of HTR2A, HTR2B, HTR2C
  GNRHR:GNRH1,2 = complex of GNRHR, GNRH1,2
  GNRH1,2 = any of GNRH1(24-33), GNRH2(24-33)
  GNRHR2:GNRH1,2 = complex of GNRHR2, GNRH1,2
  AVPR1A,B:AVP(20-28) = complex of AVPR1A,B, AVP(20-28)
  AVPR1A,B = any of AVPR1A, AVPR1B
  P2RY1:ADP = complex of ADP, P2RY1
  P2RY2:ATP = complex of ATP,UTP, P2RY2
  ATP,UTP = any of ATP, UTP
  P2RY5:LPA = complex of LPAR6, LPA
  LPA = 1-octadec-9-enoylglycero-3-phosphate
  P2RY6:UDP = complex of UDP, P2RY6
  P2RY9:LPA = complex of LPA, LPAR4
  P2RY10:LPA = complex of LPA, Putative P2Y purinoceptor 10 (P2RY10)
  Melanospin:photon = complex of OPN4, Photon
  Glucagon:GCGR = complex of GCGR, GCG(53-81)
  CASR:Ca2+ = complex of Ca2+, CASR
  TBXA2R:TXA2 = complex of TXA2, TBXA2R
  TXA2 = thromboxane A2(1-)
  CYSLTR1:LTC4,LTD4,LTE4 = complex of LTC4,LTD4,LTE4, CYSLTR1
  LTC4,LTD4,LTE4 = any of LTC4, LTD4, LTE4
  LTC4 = leukotriene C4(2-)
  LTD4 = leukotriene D4(1-)
  LTE4 = leukotriene E4(1-)
  CYSLTR2:LTC4,LTD4,LTE4 = complex of CYSLTR2, LTC4,LTD4,LTE4
  CCKAR,CCKBR:CCK = complex of CCKAR,CCKBR, CCK
  CCKAR,CCKBR = any of CCKAR, CCKBR
  GPRC6A receptor:GPRC6A ligands = complex of GPRC6A, GPRC6A ligands
  GPRC6A ligands = any of Basic L-amino acids, Ca2+
  Basic L-amino acids = any of L-Arg, L-Lys, L-Orn
  L-Arg = L-argininium(1+)
  L-Lys = L-lysinium(1+)
  L-Orn = L-ornithinium(1+)
  EDNRA,EDNRB:EDNs = complex of EDNRA,EDNRB, EDNs
  EDNRA,EDNRB = any of EDNRA, EDNRB
  EDNs = any of EDN1, EDN2, EDN3(97-117)
  FPR2:FPR2 ligands = complex of FPR2, FPR2 ligands
  FPR2 ligands = any of LXA4, ANXA1, CCL23-2, MT-RNR2, APP(672-713), SAA1(19-122)
  LXA4 = lipoxin A4(1-)
  GPR17:UDP = complex of GPR17, UDP
  Metastin:KISS1R = complex of KISS1R, KISS1(68-121)
  LPAR1,2,3,5:LPA = complex of LPA, LPAR1,2,3,5
  LPAR1,2,3,5 = any of LPAR1, LPAR2, LPAR3, LPAR5
  LTB4R,LTB4R2:LTB = complex of LTB4R,LTB4R2, LTB4
  LTB4R,LTB4R2 = any of LTB4R, LTB4R2
  LTB4 = leukotriene B4(1-)
  TACR1:TAC1(58-68) = complex of TAC1(58-68), TACR1
  TACR2:TAC1(98-107) = complex of TACR2, TAC1(98-107)
  TACR3:TAC3 = complex of TACR3, TAC3
  NPFFR1,NPFFR2:NPFF(69-76) = complex of NPFFR1,NPFFR2, NPFF(69-76)
  NPFFR1,NPFFR2 = any of NPFFR1, NPFFR2
  NTSR1,NTSR2:NTS(151-163) = complex of NTS(151-163), NTSR1,NTSR2
  NTSR1,NTSR2 = any of NTSR1, NTSR2
  HCRTR1:HCRT(34-66) = complex of HCRT(34-66), HCRTR1
  HCRTR2:HCRT(70-97) = complex of HCRTR2, HCRT(70-97)
  OXTR:OXT(20-28) = complex of OXTR, OXT(20-28)
  P2RY11 :ATP = complex of P2Y purinoceptor 11 (P2RY11), ATP
  Thrombin:Proteinase-activated receptors = complex of FIIa, Proteinase-activated receptors
  FIIa = complex of 6 Ca2+, F2(364-622), F2(315-363)
  Proteinase-activated receptors = any of F2R(27-425), F2RL2(22-374), F2RL3(18-385), F2RL1(37-397)
  PTGER1:PGE2 = complex of PTGER1, PGE2
  PGE2 = prostaglandin E2(1-)
  PTGFR:PGF2a = complex of PGF2a, PTGFR
  PGF2a = prostaglandin F2alpha(1-)
  PAF receptor:PAF = complex of PAF, PTAFR
  PAF = 2-O-acetyl-1-O-octadecyl-sn-glycero-3-phosphocholine
  QRFPR:QRFP = complex of QRFP, QRFPR
  XCR1:XCL1,XCL2 = complex of XCL1,XCL2, XCR1
  XCL1,XCL2 = any of XCL2, XCL1
  MLNR:MLN(24-47) = complex of MLNR, MLN(26-47)
  TRH:TRHR = complex of TRHR, TRH
  TRH = any of TRH(227-229), TRH(186-188), TRH(152-154), TRH(135-137), TRH(114-116), TRH(84-86)
  NPSR1:NPS = complex of NPS, NPSR1
  PROKR1,PROKR2:PROK1,PROK2 = complex of PROK1,PROK2, PROKR1,PROKR2
  PROK1,PROK2 = any of PROK1, PROK2
  PROKR1,PROKR2 = any of PROKR1, PROKR2
  UTSR:UTS2,UTS2B = complex of UTS2R, UTS2,UTS2B
  UTS2,UTS2B = any of UTS2, UTS2B
  FFAR1:fatty acid = complex of FFAR1, FFAR1 ligands
  FFAR1 ligands = any of PALM, pentadecanoate, OLEA, DDCX
  PALM = hexadecanoate
  OLEA = oleate
  DDCX = dodecanoate
  FFAR2:FFAR2 ligands = complex of FFAR2 ligands, FFAR2
  FFAR2 ligands = any of CH3COO-, C2H5COO-, BUT, Valerate, HXA, HCOOH
  CH3COO- = acetic acid
  C2H5COO- = propionic acid
  BUT = butyrate
  HXA = hexanoate
  HCOOH = formate
  FFAR3:FFAR3 ligands = complex of FFAR3 ligands, FFAR3
  FFAR3 ligands = any of BUT, C2H5COO-, Valerate, CH3COO-, HCOOH
  pH sensing receptors:H+ = complex of pH sensing receptors, H+
  pH sensing receptors = any of GPR4, GPR65, GPR68, GPR132
  Gastrin:CCKBR = complex of GAST(76-92), CCKBR
  Acyl ghrelin:GHSR = complex of Acyl Ghrelin, GHSR
  Acyl Ghrelin = any of DecS-GHRL-1(24-50), DecS-GHRL-1(24-51), O-octanoyl-L-serine-GHRL-1(24-50), O-octanoyl-L-serine-GHRL-1(24-51)
  DecS-GHRL-1(24-50): with O-decanoyl-L-serine at 26
  DecS-GHRL-1(24-51): with O-decanoyl-L-serine at 26
  O-octanoyl-L-serine-GHRL-1(24-50): with O-octanoyl-L-serine at 26
  O-octanoyl-L-serine-GHRL-1(24-51): with O-octanoyl-L-serine at 26
  MCHR1,MCHR2:PMCH(147-165) = complex of MCHR1,MCHR2, PMCH(147-165)
  MCHR1,MCHR2 = any of MCHR1, MCHR2
  NMUR2:NMS = complex of NMUR2, NMS
  NMUR1,NMUR2:NMU = complex of NMUR1,NMUR2, NMU
  NMUR1,NMUR2 = any of NMUR1, NMUR2
  Group I Metabotropic glutamate receptors:Glu = complex of GRM1,GRM5, L-Glu
  GRM1,GRM5 = any of GRM1, GRM5
  L-Glu = L-glutamate(1-)
  GPR143:L-Dopa = complex of GPR143, Dopa
  Dopa = L-dopa zwitterion
  GPR120: Fatty Acid = complex of FFAR4 ligands, FFAR4
  FFAR4 ligands = any of 11,14,17-eicosatrienoic acid, 8,11,14-Eicosatrienoic acid, ELDA, EPA, MYSA, Stearate, ALA, GLA, Pmoa, DTTA, DPA, DHA, PALM, OLEA
  11,14,17-eicosatrienoic acid = all-cis-icosa-11,14,17-trienoic acid
  8,11,14-Eicosatrienoic acid = all-cis-icosa-8,11,14-trienoic acid
  ELDA = elaidic acid
  EPA = all-cis-5,8,11,14,17-icosapentaenoate
  MYSA = tetradecanoic acid
  Stearate = magnesium distearate
  ALA = alpha-linolenic acid
  GLA = gamma-linolenic acid
  Pmoa = palmitoleic acid
  DTTA = all-cis-docosa-7,10,13,16-tetraenoic acid
  DPA = (7Z,10Z,13Z,16Z,19Z)-docosapentaenoate
  DHA = (4Z,7Z,10Z,13Z,16Z,19Z)-docosahexaenoate
  GPR39:Zn2+ = complex of GPR39, Zn2+
  Heterotrimeric G-protein Gq/11 (inactive) = complex of G-protein alpha (q/11):GDP, G-protein beta-gamma complex
  G-protein alpha (q/11):GDP = complex of G-protein alpha (q/11/14/15), GDP
  G-protein alpha (q/11/14/15) = any of GNA11, GNA14, GNA15, GNAQ
  G-protein beta-gamma complex = complex of G-protein gamma subunit, GNB
  G-protein gamma subunit = any of GNG2, GNG3, GNG4, GNG5, GNG7, GNG8, GNGT2, GNG10, GNG11, GNG12, GNG13, GNGT1
  GNB = any of GNB1, GNB2, GNB3, GNB4, GNB5
  Ligand:GPCR complexes that activate Gq/11:Heterotrimeric G-protein Gq (inactive) = complex of Ligand:GPCR complexes that activate Gq/11, Heterotrimeric G-protein Gq/11 (inactive)
References, PMID: 16754659
Follows, from another pathway: P2RY1 binds ADP (in ADP signalling through P2Y purinoceptor 1); Glucagon binds to Glucagon receptor (in Glucagon signaling in metabolic regulation); AGT(25-32) binds to AGTR1 (in Peptide ligand-binding receptors); AGT(25-32) binds to AGTR2 (in Peptide ligand-binding receptors); Bombesin-like receptors bind bombesin homologues (in Peptide ligand-binding receptors); Bradykinin receptors B1 and B2 bind to bradykinin (in Peptide ligand-binding receptors); AVP(20-28) binds AVPR1A,B (in Vasopressin-like receptors); MLNR (GPR38) is a receptor for motilin (in Peptide ligand-binding receptors); Thyrotropin-releasing hormone receptor binds thyrotropin (in Peptide ligand-binding receptors); Neuropeptide S receptor binds neuropeptide S (in Peptide ligand-binding receptors); Prokineticin receptors bind prokineticin (in Peptide ligand-binding receptors); Urotensin-2 receptor binds urotensin-2 and 2B (in Peptide ligand-binding receptors); GHSR is a receptor for ghrelin (in Peptide ligand-binding receptors); Neuromedin-U receptors bind neuromedins U, S (in Peptide ligand-binding receptors); NMUR2 binds neuromedin-S (in Peptide ligand-binding receptors); CHRM1,3,5 bind acetylcholine (in Muscarinic acetylcholine receptors); ADRA1A,B,D bind ADR,NAd (in Adrenoceptors); HRH1 binds hist (in Histamine receptors); 5-HT2 receptor can bind serotonin (in Serotonin receptors); GNRHR binds GNRH1,2 (in Hormone ligand-binding receptors); P2Y2 receptor binds ATP and UTP (in P2Y receptors); P2Y5 receptor can bind to LPA (in P2Y receptors); P2Y6 receptor can bind to UDP (in P2Y receptors); P2Y9 receptor can bind to LPA (in P2Y receptors); P2Y10 receptor can bind to LPA (in P2Y receptors); Melanospin is stimulated by light (in Opsins); Receptor FFAR1 binds free fatty acids (in Free fatty acid receptors); Receptor FFAR2 binds carboxylates (in Free fatty acid receptors); Receptor FFAR3 binds carboxylates (in Free fatty acid receptors); GPR120 is a receptor for unsaturated long-chain free fatty acids (in Free fatty acid receptors); GPR4, GPR65, GPR132 and OGR1 are pH sensing receptors (in Class A/1 (Rhodopsin-like receptors)); Zinc is an agonist of GPR39 (in Class A/1 (Rhodopsin-like receptors)); Metabotropic glutamate receptors bind glutamate (in Class C/3 (Metabotropic glutamate/pheromone receptors)); CASR binds Ca2+ (in Class C/3 (Metabotropic glutamate/pheromone receptors)); Gastrin binds to CCK-B receptor (in Gastrin-CREB signalling pathway via PKC and MAPK)
Followed by: step 2

2. Liganded Gq/11-activating GPCRs act as GEFs for Gq/11
Reaction: Ligand:GPCR complexes that activate Gq/11:Heterotrimeric G-protein Gq (inactive) [plasma membrane] + GTP [cytosol] → Ligand:GPCR complexes that activate Gq/11:Heterotrimeric G-protein Gq (active) [plasma membrane] + GDP [cytosol]
Enzyme or catalyst: LTC4:CyslTR1,2 [plasma membrane], guanyl-nucleotide exchange factor activity
G alpha q protein (or Gq/11) consists of four family members (G-alpha 11, -alpha 14, -alpha 15 and -alpha q). It activates phospholipase C (PLC) (Dowal L et al, 2006). PLC hydrolyzes phosphatidylinositol (PIP2) to diacyl glycerol (DAG) and inositol triphosphate (IP3). DAG acts as a second messenger that activates protein kinase C (PKC) and IP3 can bind to IP3 receptors, particular calcium channels in the endoplasmic reticulum (ER). Calcium flow causes the cytosolic concentration of calcium to increase, causing a cascade of intracellular changes and activity.
Where:
  Ligand:GPCR complexes that activate Gq/11:Heterotrimeric G-protein Gq (active) = complex of Ligand:GPCR complexes that activate Gq/11, Heterotrimeric G-protein Gq (active)
  Heterotrimeric G-protein Gq (active) = complex of G-protein alpha (q/11): GTP, G-protein beta-gamma complex
  G-protein alpha (q/11): GTP = complex of GTP, G-protein alpha (q/11/14/15)
  LTC4:CyslTR1,2 = complex of CYSLTR1,CYSLTR2, LTC4
  CYSLTR1,CYSLTR2 = any of CYSLTR1, CYSLTR2
References, PMID: 10191087, 3086311, 16754659, 1905813, 8664309
Followed by: step 3

3. The Ligand:GPCR:Gq complex dissociates
Reaction: Ligand:GPCR complexes that activate Gq/11:Heterotrimeric G-protein Gq (active) [plasma membrane] → G-protein alpha (q/11): GTP [plasma membrane] + GPCRs that activate Gq/11 [photoreceptor disc membrane] + Ligands of GPCRs that activate Gq/11 [extracellular region] + G-protein beta-gamma complex [plasma membrane]
The classical view of G-protein signalling is that the G-protein alpha subunit dissociates from the beta:gamma dimer. Activated G alpha (q) and the beta:gamma dimer then participate in separate signaling cascades. Although G protein dissociation has been contested (e.g. Bassi et al. 1996), recent in vivo experiments have demonstrated that dissociation does occur, though possibly not to completion (Lambert 2008).
Where:
  GPCRs that activate Gq/11 = any of AGTR1, Bombesin-like receptor, BDKRB1,BDKRB2, CHRM1,3,5, ADRA1A,B,D, HRH1, HTR2A-C, GNRHRs, AVPR1A,B, P2RY1, Putative P2Y purinoceptor 10 (P2RY10), P2RY2, LPAR6, P2RY6, LPAR4, P2Y purinoceptor 11 (P2RY11), OPN4, CASR, TBXA2R, CYSLTR1, CYSLTR2, CCKAR,CCKBR, GPRC6A, EDNRA,EDNRB, FPR2, GPR17, KISS1R, LPAR1,2,3,5, LTB4R,LTB4R2, TACR1, TACR2, TACR3, NPFFR1,NPFFR2, NTSR1,NTSR2, HCRTR1, HCRTR2, OXTR, Proteinase-activated receptors, PTGFR, PTGER1, PTAFR, QRFPR, XCR1, MLNR, NPSR1, TRHR, PROKR1,PROKR2, UTS2R, FFAR1, FFAR2, FFAR3, pH sensing receptors, CCKBR, GHSR, MCHR1,MCHR2, NMUR1,NMUR2, NMUR2, GRM1,GRM5, GPR143, FFAR4, GPR39
  GNRHRs = any of GNRHR, GNRHR2
  Ligands of GPCRs that activate Gq/11 = any of AGT(25-32), Bombesin-like peptide, KNG1(381-389), AcCho, ADR, NAd, Hist, 5HT, GNRH1,2, AVP(20-28), ADP, ATP, LPA, UDP, Photon, GCG(53-81), Ca2+, TXA2, LTC4,LTD4,LTE4, CCK, GPRC6A ligands, EDNs, FPR2 ligands, KISS1(68-121), LTB4, TAC1(58-68), TAC1(98-107), TAC3, NPFF(69-76), NTS(151-163), HCRT(34-66), HCRT(70-97), OXT(20-28), FIIa, PGE2, PGF2a, PAF, QRFP, XCL1,XCL2, MLN(26-47), TRH, NPS, PROK1,PROK2, UTS2,UTS2B, FFAR1 ligands, FFAR2 ligands, FFAR3 ligands, H+, GAST(76-92), Acyl Ghrelin, PMCH(147-165), NMS, NMU, L-Glu, Dopa, FFAR4 ligands, Zn2+
References, PMID: 8736705, 18577758
Followed by: step 10, step 15, step 14, step 16, step 17, step 7, step 12, step 4
Leads on, in another pathway, to: PAK1:ARHGEF6 complex binds G-protein beta-gamma complex (in G beta:gamma signalling through CDC42); G beta-gamma complex and PIP3 recruit BTK to membrane (in G beta:gamma signalling through BTK); Gbeta:gamma activation of PLC beta (in G beta:gamma signalling through PLC beta); Gbeta:gamma recruits PI3K gamma (in G beta:gamma signalling through PI3Kgamma)

4. Active Gq binds BTK
Reaction: BTK [cytosol] + G-protein alpha (q/11): GTP [plasma membrane] → Active Gq:BTK [plasma membrane]
G-Protein Coupled Receptors (GPCR) sense extracellular signals and activate different Guanine nucleotide binding proteins. Upon activation, the Guanine nucleotide-binding protein G(q) subunit alpha class (GNAQ/GNA11/GNA14/GNA15) can bind directly to the THSH3 domain of the non-receptor Tyrosine-protein kinase BTK in vitro and in vivo. This binding results in a conformational change in BTK, which leads to its activation. Physiologically, BTK plays a key role in B lymphocyte development, differentiation and signalling.
Where:
  Active Gq:BTK = complex of BTK, G-protein alpha (q/11): GTP
References, PMID: 11742120, 9770463, 9305846
Followed by: step 5

5. BTK in active Gq-BTK complex is activated
Reaction: Active Gq:BTK → Active Gq:Active BTK
Compartment: plasma membrane
G-Protein Coupled Receptors (GPCR) sense extracellular signals and activate different Guanine nucleotide binding proteins. Upon activation, the Guanine nucleotide-binding protein G(q) subunit alpha class (GNAQ/GNA11/GNA14/GNA15) can bind directly to the non-receptor Tyrosine-protein kinase BTK. This binding breaks intramolecular interactions in BTK thereby making the kinase domain available for substrates. Physiologically, BTK plays a key role in B lymphocyte development, differentiation and signalling.
Where:
  Active Gq:Active BTK = complex of Active BTK, G-protein alpha (q/11): GTP
References, PMID: 11742120, 9770463, 9305846
Followed by: step 6

6. Gq-BTK complex dissociates to Active BTK and Gq
Reaction: Active Gq:Active BTK [plasma membrane] → Active BTK [cytosol] + G-protein alpha (q/11): GTP [plasma membrane]
G-Protein Coupled Receptors (GPCR) sense extracellular signals and activate different Guanine nucleotide binding proteins. Upon activation, the Guanine nucleotide-binding protein G(q) subunit alpha class (GNAQ/GNA11/GNA14/GNA15) can bind to the non-receptor Tyrosine-protein kinase BTK. This binding results in a conformational change in BTK. Subsequently, the structurally modified BTK is released from GNAQ and is now catalytically active. Active BTK can trigger the downstream MAPK p38 pathway. Physiologically, BTK plays a key role in B lymphocyte development, differentiation and signalling.
References, PMID: 11742120, 9770463, 9305846

7. Active G alpha (q) binds RGS proteins
Reaction: G-protein alpha (q/11): GTP + RGS1,2,3,4,5,13,16,17,18,19,21 → G alpha (q):GTP:RGS
Compartment: plasma membrane
G Protein Coupled Receptors (GPCR) sense extracellular signals and activate different Guanine nucleotide binding proteins (G proteins). Upon activation, GPCRs can replace the GDP with GTP in the alpha subunit of G proteins. GTP binding modifies the conformation of G alpha proteins and activates them. The Regulator of G protein Signalling (RGS) are GTPase Accelerating Proteins (GAPs) that can directly inhibit the G alpha subunit activity. There are at least 25 different types of RGS proteins known. Several of these RGS proteins (1, 2, 3, 4, 5, 8, 13, 16, 17, 18, 19, 21) can bind and stabilize the transition state for GTP hydrolysis of Guanine nucleotide binding protein G(q) subunit alpha class (GNAQ/GNA11/GNA14/GNA15). Subsequently, this leads to GTP hydrolysis and inactivation of G alpha (q) and terminating downstream signalling (Neubig RR and Siderovski DP et al. 2002, Kach J et al., 2012). The primary function of G alpha (q) is activation of phospholipase C beta thereby triggering phosphoinositide hydrolysis, calcium mobilization and protein kinase C activation.
Where:
  RGS1,2,3,4,5,13,16,17,18,19,21 = any of RGS1, RGS13, RGS16, RGS17, RGS18, RGS19, RGS2, RGS21, RGS3, RGS4, RGS5
  G alpha (q):GTP:RGS = complex of G-protein alpha (q/11): GTP, RGS1,2,3,4,5,13,16,17,18,19,21
References, PMID: 12120503, 18434541
Followed by: step 8

8. G alpha (q) in G (q):RGS complex is inactivated
Reaction: G alpha (q):GTP:RGS [plasma membrane] → G alpha (q):GDP:RGS [plasma membrane] + Pi [cytosol]
Enzyme or catalyst: G alpha (q):GTP:RGS [plasma membrane], GTPase activity (active unit: RGS2) (EC 3.6.5.-)
G Protein Coupled Receptors (GPCR) sense extracellular signals and activate different Guanine nucleotide binding proteins (G proteins). Upon activation, GPCRs can replace the GDP with GTP in the alpha subunit of G proteins. GTP binding modifies the conformation of G alpha proteins and activates them. The Regulator of G protein Signalling (RGS) are GTPase Accelerating Proteins (GAPs) that can directly inhibit the G alpha subunit activity. There are at least 25 different types of RGS proteins known. Several of these RGS proteins (1, 2, 3, 4, 5, 8, 13, 16, 17, 18, 19, 21) can bind and stabilize the transition state of Guanine nucleotide binding protein G(q) subunit alpha class (GNAQ/GNA11/GNA14/GNA15). Following this, the RGS domain of the proteins exert GAP activity on G alpha (q) and allosterically modulate residues within G-alpha subunit to accelerate the intrinsic GTPase activity that hydrolyses GTP to GDP. This inactivates G alpha (q) and terminates downstream signalling (Neubig & Siderovski 2002, Kach et al. 2012). The primary function of G alpha (q) is activation of phospholipase C beta thereby triggering phosphoinositide hydrolysis, calcium mobilization and protein kinase C activation.
Where:
  G alpha (q):GDP:RGS = complex of G-protein alpha (q/11/14/15), GDP, RGS1,2,3,4,5,13,16,17,18,19,21
References, PMID: 12120503, 18434541
Followed by: step 9

9. G alpha (q):RGS dissociates to inactive G alpha (q)
Reaction: G alpha (q):GDP:RGS → G-protein alpha (q/11):GDP + RGS1,2,3,4,5,13,16,17,18,19,21
Compartment: plasma membrane
G Protein Coupled Receptors (GPCR) sense extracellular signals and activate different Guanine nucleotide binding proteins (G proteins). Upon activation, GPCRs can replace the GDP with GTP in the alpha subunit of G proteins. GTP binding modifies the conformation of G alpha proteins and activates them. The Regulator of G protein Signalling (RGS) are GTPase Accelerating Proteins (GAPs) that can directly inhibit the G alpha subunit activity. There are at least 25 different types of RGS proteins known. Several of these RGS proteins (1, 2, 3, 4, 5, 8, 13, 16, 17, 18, 19, 21) can bind and stabilize the transition state of Guanine nucleotide binding protein G(q) subunit alpha class (GNAQ/GNA11/GNA14/GNA15). Subsequently, the RGS domain in the complex facilitates the hydrolyses of G alpha (q):GTP to G alpha (q):GDP. Following this, the complex dissociates releasing inactive G alpha (q) (Neubig & Siderovski 2002, Kach et al. 2012). The primary function of G alpha (q) is activation of phospholipase C beta thereby triggering phosphoinositide hydrolysis, calcium mobilization and protein kinase C activation.
References, PMID: 12120503, 18434541

10. G alpha (q) auto-inactivates by hydrolysing GTP to GDP
Reaction: G-protein alpha (q/11): GTP → G-protein alpha (q/11):GDP
Compartment: plasma membrane
Enzyme or catalyst: G-protein alpha (q/11): GTP, GTPase activity (EC 3.6.5.-)
Positive regulators: RGS proteins active for G alpha (q)
When a ligand activates a G protein-coupled receptor, it induces a conformational change in the receptor (a change in shape) that allows the receptor to function as a guanine nucleotide exchange factor (GEF), stimulating the exchange of GDP for GTP on the G alpha subunit. In the traditional view of heterotrimeric protein activation, this exchange triggers the dissociation of the now active G alpha subunit from the beta:gamma dimer, initiating downstream signalling events. The G alpha subunit has intrinsic GTPase activity and will eventually hydrolyze the attached GTP to GDP, allowing reassociation with G beta:gamma. Additional GTPase-activating proteins (GAPs) stimulate the GTPase activity of G alpha, leading to more rapid termination of the transduced signal. In some cases the downstream effector may have GAP activity, helping to deactivate the pathway. This is the case for phospholipase C beta, which possesses GAP activity within its C-terminal region (Kleuss et al. 1994).
Where:
  RGS proteins active for G alpha (q) = any of RGS2, RGS19, RGS18, RGS3, RGS21, RGSL1
References, PMID: 7937899
Follows, from another pathway: Dissociation of the P2Y purinoceptor 1:Gq complex (in ADP signalling through P2Y purinoceptor 1); Dissociation of the TP:Gq complex (in Thromboxane signalling through TP receptor); Thrombin-activated PARs:Gq (active) dissociate (in Thrombin signalling through proteinase activated receptors (PARs))
Followed by: step 11

11. Inactive G alpha (q) reassociates with G beta:gamma
Reaction: G-protein alpha (q/11):GDP + G-protein beta-gamma complex → Heterotrimeric G-protein Gq/11 (inactive)
Compartment: plasma membrane
The classical model of G-protein signaling suggests that the G-protein dissociates upon GPCR activation. The active G alpha (q) subunit then participates in signaling, until its intrinsic GTPase activity degrades the bound GTP to GDP. The inactive G alpha (q):GDP complex has much higher affinity for the G beta:gamma complex and consequently reassociates.
References, PMID: 16923326, 15951850
Follows, from another pathway: PDCL promotes formation of G-beta:G-gamma heterodimers (in Cooperation of PDCL (PhLP1) and TRiC/CCT in G-protein beta folding)

12. PLC beta is activated by G alpha (q)
Reaction: G-protein alpha (q/11): GTP [plasma membrane] + PLC-beta [cytosol] → PLC beta:G alpha (q/11) [plasma membrane]
The active form of G protein alpha subunit q (Gq-alpha) was found to activate phospholipase C beta-1 (PLC-beta1), in investigations using bovine membranes. Subsequently, all 4 human isoforms have been shown to be activated by Gq, though activation of PLCbeta-4 is limited. In recombinant assays, several activated rat G alpha q family members were found to stimulate human PLC-beta isoforms with the same rank order of decreasing potency. PLC-beta1 stimulation was slightly more than for PLC-beta3; PLC-beta3 stimulation was 10-fold greater than for beta-2. PLC-beta2 is expressed specifically in hematopoietic cells. PLC-beta acts directly on Gq to accelerate hydrolysis of bound GTP, thus PLC-betas are GTPase activating proteins (GAPs). The crystal structure of the C-terminal region from Turkey PLC-beta, revealed a novel fold composed almost entirely of three long helices forming a coiled-coil that dimerizes along its long axis in an antiparallel orientation. The extent of the dimer interface and gel exclusion chromatography data suggest that PLC-betas are functionally dimeric.
Where:
  PLC-beta = any of PLCB1, PLCB2, PLCB3, PLCB4
  PLC beta:G alpha (q/11) = complex of G-protein alpha (q/11): GTP, PLC-beta
References, PMID: 15705797, 16182515, 11753430
Follows, from another pathway: Dissociation of the P2Y purinoceptor 1:Gq complex (in ADP signalling through P2Y purinoceptor 1); Dissociation of the TP:Gq complex (in Thromboxane signalling through TP receptor); Thrombin-activated PARs:Gq (active) dissociate (in Thrombin signalling through proteinase activated receptors (PARs))

13. PLC-beta hydrolyses PIP2 to DAG and IP3
Reaction: PLC-beta:G-alpha(q/11):PIP2 → PLC-beta:G-alpha(q/11):DAG:IP3
Compartment: plasma membrane
Enzyme or catalyst: PLC beta:G alpha (q/11), C-type glycerophospholipase activity (active unit: PLC-beta) (EC 3.1.4.3)
Phospholipase C (PLC) isozymes are a group of related proteins that cleave the polar head group from inositol phospholipids, typically in response to signals from cell surface receptors. They hydrolyze the highly phosphorylated lipid phosphatidylinositol 4,5-bisphosphate (PIP2) generating two products: inositol 1,4,5-trisphosphate (IP3), a universal calcium-mobilizing second messenger, and diacylglycerol (DAG), an activator of protein kinase C. PLC-beta isoforms are regulated by heterotrimeric GTP-binding proteins. PLC-beta 1 and 3 are widely expressed, with the highest concentrations found in (differing) specific regions of the brain. PLC-beta 2 is expressed at highest levels in cells of hematopoeitic origin; it is involved in leukocyte signaling and host defense. PLC-beta 4 is highly concentrated in cerebellar Purkinje and granule cells, the median geniculate body, whose axons terminate in the auditory cortex, and the lateral geniculate nucleus, where most retinal axons terminate in a visuotopic representation of each half of the visual field.
Where:
  PLC-beta:G-alpha(q/11):PIP2 = complex of PIP2, PLC beta:G alpha (q/11)
  PIP2 = 1-phosphatidyl-1D-myo-inositol 4,5-bisphosphate(5-)
  PLC-beta:G-alpha(q/11):DAG:IP3 = complex of DAG, IP3, PLC beta:G alpha (q/11)
  DAG = 1,2-diacyl-sn-glycerol
  IP3 = 1D-myo-inositol 1,4,5-trisphosphate(6-)
References, PMID: 2841328, 11015615
Leads on, in another pathway, to: Activation of conventional Protein Kinase C (in Response to elevated platelet cytosolic Ca2+); Calcium and Diacylglycerol activate CalDAG-GEFs (RasGRPs) (in Effects of PIP2 hydrolysis); Activation of Protein Kinase C novel isoforms (in Effects of PIP2 hydrolysis); DAG activation of TRPC channels (in Effects of PIP2 hydrolysis); DAG kinase produces phosphatidic acid from DAG (in Effects of PIP2 hydrolysis); Binding of IP3 to IP3 receptor (in Effects of PIP2 hydrolysis); DAG is metabolized by DAGL to 2-AG (in Arachidonate production from DAG)

14. GRK2 sequesters activated Gq
Reaction: G-protein alpha (q/11): GTP + GRK2 → G-protein alpha (q):GRK2
Compartment: plasma membrane
GRK2 can inhibit GPCR signaling via phosphorylation-independent sequestration of Gq/11/14 subunits utilising its RGS homology (RH) domain. GRK2 may be an effector of activated Gq, initiating signalling cascades other than the classical PLC beta signalling associated with Gq.
Where:
  G-protein alpha (q):GRK2 = complex of G-protein alpha (q/11): GTP, GRK2
References, PMID: 16339447, 10727532, 18936096, 10567430
Follows, from another pathway: Dissociation of the P2Y purinoceptor 1:Gq complex (in ADP signalling through P2Y purinoceptor 1); Dissociation of the TP:Gq complex (in Thromboxane signalling through TP receptor); Thrombin-activated PARs:Gq (active) dissociate (in Thrombin signalling through proteinase activated receptors (PARs))

15. G alpha (q) binds to Trio family RhoGEFs
Reaction: TRIO family RhoGEFs [cytosol] + G-protein alpha (q/11): GTP [plasma membrane] → G-protein alpha (q/11):Trio family RhoGEFs [plasma membrane]
The Trio family of RhoA guanine nucleotide exchange factors (RhoGEFs) are directly activated by G alpha (q), possibly within a Gq:Trio:RhoA signalling complex, thereby linking Gq to RhoA-mediated processes such as cell migration, proliferation, and contraction. Like most other RhoGEFs, they have a tandem motif consisting of a Dbl homology (DH) and a pleckstrin homology (PH) domain. Trio and Duet have a number of other domains including an immunoglobin domains that may be involved in interacting with Rho, but the considerably smaller GEFT (p63RhoGEF) does not have any identifiable additional domains yet appears to be sufficient to mediate the activation of RhoA by G alpha (q). The structure represented by GEFT is proposed to represent the core of an ancient signal transduction pathway.
Where:
  TRIO family RhoGEFs = any of TRIO, ARHGEF25, KALRN
  G-protein alpha (q/11):Trio family RhoGEFs = complex of TRIO family RhoGEFs, G-protein alpha (q/11): GTP
References, PMID: 18936096, 17942708
Follows, from another pathway: Dissociation of the P2Y purinoceptor 1:Gq complex (in ADP signalling through P2Y purinoceptor 1); Dissociation of the TP:Gq complex (in Thromboxane signalling through TP receptor); Thrombin-activated PARs:Gq (active) dissociate (in Thrombin signalling through proteinase activated receptors (PARs))

16. G alpha (q) inhibits PI3K alpha
Reaction: G-protein alpha (q/11): GTP [plasma membrane] + PI3K alpha [cytosol] → G-protein alpha (q/11):PI3K alpha [plasma membrane]
Phospholipase C activation is the classical signalling route for G alpha (q) but an additional mechanism is an inhibitory interaction between G alpha (q) and phosphatidylinositol 3-kinase alpha (PI3K alpha). There are several PI3K subtypes but only the p85 alpha/p110 alpha subtype (PI3K alpha) is a G alpha (q) effector (PMID: 18515384). Activated G alpha (q) inhibits PI3K alpha directly, in a GTP-dependent manner. G alpha(q) binding of PI3K competes with Ras, a PI3K activator (PMID: 16268778).
Where:
  PI3K alpha = complex of PIK3CA, PI3K-regulatory subunits
  PI3K-regulatory subunits = any of PIK3R1, PIK3R2, PIK3R3
  G-protein alpha (q/11):PI3K alpha = complex of G-protein alpha (q/11): GTP, PI3K alpha
References, PMID: 18515384, 16268778
Follows, from another pathway: Dissociation of the P2Y purinoceptor 1:Gq complex (in ADP signalling through P2Y purinoceptor 1); Dissociation of the TP:Gq complex (in Thromboxane signalling through TP receptor); Thrombin-activated PARs:Gq (active) dissociate (in Thrombin signalling through proteinase activated receptors (PARs))

17. GRK5 sequesters activated Gq
Reaction: G-protein alpha (q/11): GTP + GRK5 → G-protein alpha (q):GRK5
Compartment: plasma membrane
GRKs are serine/threonine kinases that phosphorylate GPCRs leading to receptor desensitization. GRK5 appears to be the predominant regulator of PAR1 desensitization in endothelial cells.
Where:
  G-protein alpha (q):GRK5 = complex of G-protein alpha (q/11): GTP, GRK5
References, PMID: 10861009
Follows, from another pathway: Dissociation of the P2Y purinoceptor 1:Gq complex (in ADP signalling through P2Y purinoceptor 1); Dissociation of the TP:Gq complex (in Thromboxane signalling through TP receptor); Thrombin-activated PARs:Gq (active) dissociate (in Thrombin signalling through proteinase activated receptors (PARs))

Members (sub-pathways included) (219): ABHD12, ABHD6, ADRA1A, ADRA1B, ADRA1D, AGT, AGTR1, ANXA1, APP, ARHGEF25, AVP, AVPR1A, AVPR1B, BDKRB1, BDKRB2, BRS3, BTK, CASR, CCK, CCKAR, CCKBR, CCL23, CHRM1, CHRM3, CHRM5, CREB1, CYSLTR1, CYSLTR2, DAGLA, DAGLB, DGKA, DGKB, DGKD, DGKE, DGKG, DGKH, DGKI, DGKK, DGKQ, DGKZ, EDN1, EDN2, EDN3, EDNRA, EDNRB, EGFR, F2, F2R, F2RL1, F2RL2, F2RL3, FFAR1, FFAR2, FFAR3, FFAR4, FPR2, GAST, GCG, GCGR, GHRL, GHSR, GNA11, GNA14, GNA15, GNAQ, GNB1, GNB2, GNB3, GNB4, GNB5, GNG10, GNG11, GNG12, GNG13, GNG2, GNG3, GNG4, GNG5, GNG7, GNG8, GNGT1, GNGT2, GNRH1, GNRH2, GNRHR, GNRHR2, GPR132, GPR143, GPR17, GPR39, GPR4, GPR65, GPR68, GPRC6A, GRB2, GRK2, GRK5, GRM1, GRM5, GRP, GRPR, HBEGF, HCRT, HCRTR1, HCRTR2, HRAS, HRH1, HTR2A, HTR2B, HTR2C, ITPR1, ITPR2, ITPR3, KALRN, KISS1, KISS1R, KNG1, KRAS, LPAR1, LPAR2, LPAR3, LPAR4, LPAR5, LPAR6, LTB4R, LTB4R2, MAPK1, MAPK3, MAPK7, MCHR1, MCHR2, MGLL, MLN, MLNR, MMP3, NMB, NMBR, NMS, NMU, NMUR1, NMUR2, NPFF, NPFFR1, NPFFR2, NPS, NPSR1, NRAS, NTS, NTSR1, NTSR2, OPN4, OXT, OXTR, P2RY1, P2RY10, P2RY11, P2RY2, P2RY6, PIK3CA, PIK3R1, PIK3R2, PIK3R3, PLCB1, PLCB2, PLCB3, PLCB4, PMCH, PRKCA, PRKCD, PRKCE, PRKCH, PRKCQ, PROK1, PROK2, PROKR1, PROKR2, PTAFR, PTGER1, PTGFR, QRFP, QRFPR, RASGRP1, RASGRP2, RGS1, RGS13, RGS16, RGS17, RGS18, RGS19, RGS2, RGS21, RGS3, RGS4, RGS5, RGSL1, RNR2, RPS6KA1, RPS6KA2, RPS6KA3, SAA1, SOS1, TAC1, TAC3, TACR1, TACR2, TACR3, TBXA2R, TRH, TRHR, TRIO, TRPC3, TRPC6, TRPC7, UTS2, UTS2B, UTS2R, XCL1, XCL2, XCR1